Possible Homo sapiens genes, matched automatically to the figure's text: PPP3R1, NFATC1, PPP3CB, PPP3CC, NFAT5, PPP3CA, ORAI1, PLS3, PPP3R2, NFATC2, PTK2, NFATC3, NFATC4

Caption: In response to calcium, the calcineurin/NFAT pathway activation favors T-plastin synthesis in keratinocytes. As a consequence, T-plastin through actin-bundling and stabilization of the actin network, will act on FAK expression and autophosphorylation as well as on β6-integrin expression. Altogether, this cascade will promote migration of human keratinocytes.
Paper: T-Plastin Expression Downstream to the Calcineurin/NFAT Pathway Is Involved in Keratinocyte Migration. Cécilia Brun, et al. PLoS One. 2014;9(9):e104700. PMC4165579, F4
Pathway figure: T-Plastin Expression Downstream to the Calcineurin/NFAT Pathway Is Involved in Keratinocyte Migration
